1-chloro-4-hydroxylaminobenzene (cpd25585) in ModelSEED biochemistry

formula C6H6ClNO, charge 0, mass 143.0; SMILES ONc1ccc(Cl)cc1; InChIKey VVQDMDRAUXFEND-UHFFFAOYSA-N

Synonyms: 4-chlorohydroxylaminobenzene; p-chlorohydroxylaminobenzene

MetaCyc CPD-9156

Formed in:
- NADPH + H+ + 1-chloro-4-nitrosobenzene <=> NADP + 1-chloro-4-hydroxylaminobenzene (rxn25181)
- 2 NADPH + 2 H+ + 4-Chloronitrobenzene => H2O + 2 NADP + 1-chloro-4-hydroxylaminobenzene (rxn46231)
Consumed in:
- 1-chloro-4-hydroxylaminobenzene <=> 2-amino-5-chlorophenol (rxn25182, EC 5.4.4.1)